A compound

Properties
- Formula: C25H34O8
- Exact mass: 462.2254
- Mol weight: 462.53

Classification
- Lipids > ST  Sterol lipids > ST02 Steroids > ST0203 C21 steroids (gluco/mineralocorticoids, progestogins) and derivatives

The compound described above: Hydrocortisone succinate
KEGG compound C12888
Also called: 11beta,17,21-Trihydroxypregn-4-ene-3,20-dione 21-(hydrogensuccinate); Cortisol succinate

Comment
- Same as: D01442

Cross-references
- CAS: 2203-97-6
- PubChem: 583277
- ChEBI: 31677
- LIPIDMAPS: LMST02030126
- NIKKAJI: J7.358J
